Organism: Homo sapiens
Source: ICELLNET, subfamily

Members (52):
- ADCYAP1, ADCYAP1R1, ADGRA2, ADGRB1, ADGRB2, ADGRB3, ADGRE5, ADGRG1, ADGRG6, ADGRL1, ADGRL2, ADGRL3, C1QL1, C1QL2, C1QL3, C1QL4, COL3A1, COL4A1, COL4A2, COL4A3, COL4A4, COL4A5, COL4A6, FLRT1, FLRT2, FLRT3, ITGA5, ITGAV, ITGB1, ITGB3, ITGB5, LAMA2, LPAR1, NRXN1, NRXN2, NRXN3, PRNP, RTN4R, RTN4RL1, RTN4RL2, SDC1, SDC2, SHANK1, SHANK2, TAX1BP3, TENM1, TENM2, TENM3, TENM4, TGM2
- THY1, UNC5D

Category: Adhesion GPCR